# Protease inhibition
Organism: Homo sapiens
Source: Raredon 2019

Ligand -> receptor pairs (+ joins subunits):
1. SERPINE1 -> LRP1
2. SERPINE2 -> LRP1
3. SERPING1 -> LRP1
4. SERPINA1 -> LRP1
5. A2M -> LRP1

Ligand-side genes: A2M (Alpha-2-macroglobulin); SERPINA1 (Alpha-1-antitrypsin); SERPINE1 (Plasminogen activator inhibitor 1); SERPINE2 (Glia-derived nexin); SERPING1 (Plasma protease C1 inhibitor)
Receptor genes: LRP1 (Prolow-density lipoprotein receptor-related protein 1)